MNXR130637: cruzipain

Reaction: FSKQ-N-(2,4-dinitrophenyl)ethylenediamine + 2-Aminobenzoyl-KRR = 2-Aminobenzoyl-KRRFSKQ-N-(2,4-dinitrophenyl)ethylenediamine + H2O
Not balanced or not checked.
Compounds:
- FSKQ-N-(2,4-dinitrophenyl)ethylenediamine (MNXM162473; sabiorkM:25747)
- 2-Aminobenzoyl-KRR (MNXM164112; sabiorkM:25572)
- 2-Aminobenzoyl-KRRFSKQ-N-(2,4-dinitrophenyl)ethylenediamine (MNXM165792; sabiorkM:26736)
- H2O (WATER; mnx:WATER), H2O, charge 0, SMILES [H]O[H]
EC numbers: 3.4.22.51 (cruzipain)

The same reaction in each source database:
- SABIO-RK 11604: H2O + 2-Aminobenzoyl-KRRFSKQ-N-(2,4-dinitrophenyl)ethylenediamine = 2-Aminobenzoyl-KRR + FSKQ-N-(2,4-dinitrophenyl)ethylenediamine
